(Gal)1 (GalNAc)1 (Kdn)1 (LFuc)2
KEGG glycan G10447

## Properties
* Mass: 925.8
* Composition: (Gal)1 (GalNAc)1 (Kdn)1 (LFuc)2

## Cross-references
* CCSD
* GlyTouCan: G10706KB
* JCGGDB: JCGG-STR015349
